Relations of Homo sapiens SLCO2B1 in Comparative Toxicogenomics Database, through Pathway Commons
Gene-to-gene relations here were derived automatically, often by joining two papers through a shared chemical. They need not mean that one gene acts on the other.

SLCO2B1 catalyses a step that precedes the step catalysed by CYP2B6 [PMID 20176623, 23249762, 23537005]; CYP2C8 [PMID 15716363, 19285480]; CYP3A4 [PMID 7905403, 8445979, 10601278, 11231118, 11959068, 12243603 and 19 more]; NAT1 [PMID 15627487, 21430235]; NAT2 [PMID 15627487, 21430235]; SULT1A1 [PMID 17293380, 24947867]; SULT1E1 [PMID 17293380, 24947867]; SULT2A1 [PMID 20102295, 24285294]; TYR [PMID 18001220, 24947867]; UGT1A1 [PMID 11442279, 14557274, 24947867]; UGT1A10 [PMID 14557274, 24947867]; UGT1A3 [PMID 10601278, 11950779, 15609409, 16738032, 18294823, 19785645 and 9 more]; UGT1A7 [PMID 14557274, 15502008, 24947867]; UGT1A8 [PMID 14557274, 15502008, 24947867]; UGT1A9 [PMID 14557274, 24947867]; UGT2B15 [PMID 7835232, 24947867].
SLCO2B1 changes the state of ABCC2 [PMID 16046661, 23121773, 23562342, 24285294, 25106415]; ACTB [PMID 21798748, 24947867]; AHR [PMID 10359656, 14644660, 14646185, 15169886, 17869316, 19034627 and 6 more]; ALB [PMID 15884859, 23348005, 24947867]; APOA1 [PMID 24947867, 24963805]; APOB [PMID 9512650, 10357840, 11728391, 12612140, 23121773, 24947867 and 1 more]; APP [PMID 22115781, 24947867]; AR [PMID 15661808, 16601080, 20148354, 20176623, 23398518, 24947867]; ARHGDIB [PMID 12874837, 24947867]; ATG12 [PMID 24947867, 25293876]; ATG5 [PMID 24947867, 25293876]; ATP5F1A [PMID 21798748, 24947867]; ATP5F1B [PMID 21798748, 24947867]; BAD [PMID 18455702, 24947867]; BAX [PMID 18455702, 21165570, 24947867]; BCL2L1 [PMID 18455702, 24947867]; BID [PMID 15705602, 16046661, 16158945, 16794257, 17876056, 18359480 and 16 more]; BIRC5 [PMID 18377872, 24947867]; BMP2 [PMID 16470222, 23121773, 25106415]; CASP10 [PMID 21933852, 24947867]; CASP3 [PMID 12672908, 12874837, 14505808, 14688022, 15583868, 15705602 and 72 more]; CASP7 [PMID 14688022, 18787224, 24947867, 27050144]; CASP8 [PMID 17548900, 18172863, 18359480, 18455702, 19285480, 20096292 and 10 more]; CASP9 [PMID 15876423, 18172863, 18331776, 18455702, 18787224, 19285480 and 16 more]; CBR1 [PMID 24947867, 25526675, 25541467].
SLCO2B1 changes the state of CCK [PMID 16046661, 21430235, 23121773, 25106415]; CCL2 [PMID 17191019, 20816778, 21371465, 21967610, 24947867, 31672514]; CCL3 [PMID 19211157, 20176623]; CCL4 [PMID 19211157, 20176623]; CCNB1 [PMID 19009557, 24947867]; CCND1 [PMID 22394507, 24947867]; CCNE1 [PMID 12934110, 24947867]; CDK2 [PMID 11322924, 24947867]; CDKN1A [PMID 11322924, 12934110, 24947867]; CDKN1B [PMID 11322924, 24947867]; CEBPB [PMID 21857970, 24947867, 25875015]; COL1A1 [PMID 19814765, 24947867]; CSF2 [PMID 15180920, 18346843, 19211157, 20176623, 24947867]; CSNK2A1 [PMID 21798748, 24947867]; CSNK2A3 [PMID 21798748, 24947867]; CSNK2B [PMID 21798748, 24947867]; CTNNB1 [PMID 15670774, 24947867]; CTSB [PMID 19285480, 25881747]; CTSD [PMID 19285480, 25881747]; CTSL [PMID 19285480, 25881747]; CXCL1 [PMID 12231210, 21430235]; CXCL10 [PMID 21756928, 21967610, 24947867, 26066604]; CXCL8 [PMID 15180920, 16387846, 17588137, 17884996, 18958421, 19135038 and 16 more]; CYCS [PMID 18359480, 24947867]; CYP1A1 [PMID 10359656, 14644660, 14646185, 17869316, 19034627, 19286049 and 3 more].
SLCO2B1 changes the state of CYP1A2 [PMID 10620351, 24947867]; CYP1B1 [PMID 21053930, 24947867]; EDN1 [PMID 20021702, 24947867]; EIF3F [PMID 21798748, 24947867]; EIF4E [PMID 15611226, 19285480, 19771169, 24947867]; EIF4EBP1 [PMID 15611226, 19285480, 19771169, 24947867]; EP300 [PMID 20153296, 21857970, 24947867]; ERBB2 [PMID 18655187, 24947867]; ESR1 [PMID 9751507, 11162928, 11502892, 14706564, 15182386, 15937998 and 7 more]; ESR2 [PMID 9751507, 11502892, 12224631, 14706564, 15182386, 15937998 and 2 more]; ESRRA [PMID 20176623, 30796839]; F3 [PMID 9081680, 16046661]; FOS [PMID 21857970, 24947867]; GPBAR1 [PMID 18180267, 24285294]; GPER1 [PMID 20176623, 29790728]; GPR35 [PMID 20919992, 21950657, 24947867]; GSDMD [PMID 24947867, 34791735]; GSTA1 [PMID 4980931, 7372607, 9826190, 10644574, 11023036, 11134001 and 9 more]; HEXB [PMID 24947867, 31672514]; HIF1A [PMID 17973296, 20153296, 24947867]; HSD11B1 [PMID 24947867, 25526675]; HSP90AA1 [PMID 18655187, 21798748, 24947867]; HSPA2 [PMID 21798748, 24947867]; IDO1 [PMID 24947867, 35906875]; IGFBP3 [PMID 16898267, 24947867].
SLCO2B1 changes the state of IL10 [PMID 20176623, 27128973]; IL12B [PMID 19211157, 20176623]; IL13 [PMID 24947867, 31672514]; IL18 [PMID 24947867, 34791735]; IL1B [PMID 17588137, 18946510, 18958421, 19265175, 20176623, 21447443 and 7 more]; IL6 [PMID 11288978, 15630180, 16387846, 16426496, 16532021, 17191106 and 19 more]; IQGAP1 [PMID 24397597, 24947867]; ITGA2 [PMID 12500026, 23121773, 25106415]; ITGB1 [PMID 12500026, 23121773, 25106415]; JUN [PMID 10620351, 20148354, 24947867]; JUND [PMID 10620351, 24947867]; KCNH2 [PMID 15272206, 19285480]; KMT2A [PMID 17468513, 24947867]; LDLR [PMID 10395027, 16046661]; LYZ [PMID 23355332, 24947867]; MAP1LC3B [PMID 24947867, 28251795]; MAPK1 [PMID 24397597, 24947867]; MAPK3 [PMID 24397597, 24947867]; MET [PMID 24947867, 25971889]; MMP1 [PMID 20176623, 32142752]; MMP2 [PMID 20176623, 21867678, 22394507, 22871832, 24001813, 24947867 and 1 more]; MMP3 [PMID 20176623, 32142752]; MMP9 [PMID 15135307, 15728660, 20176623, 22595400, 23121773, 24947867 and 2 more]; NFKB1 [PMID 18852136, 21857970, 24947867]; NFYA [PMID 19009557, 24947867].
SLCO2B1 changes the state of NOTCH1 [PMID 21498710, 24947867, 25108166]; NQO2 [PMID 15350128, 24947867]; NR1H4 [PMID 13130122, 15375181, 19445040, 19965603, 22540009, 24285294]; NR1I2 [PMID 24947867, 26238175]; PARP1 [PMID 12168845, 12663503, 12874837, 14625852, 14688022, 15741050 and 40 more]; PDGFB [PMID 9581680, 24947867]; PGR [PMID 16601080, 20176623, 23398518]; PLAT [PMID 18419748, 24947867]; PON1 [PMID 15169886, 20728021, 24947867]; POTEE [PMID 24947867, 33765217]; PPARA [PMID 11779144, 16046661]; PPARG [PMID 19285480, 20176623, 23398518, 24489787, 25314719]; PPP3CA [PMID 19880376, 24947867]; PPP3R1 [PMID 19880376, 24947867]; PTGS2 [PMID 21857970, 24947867, 27279714]; PTK2 [PMID 12747577, 12826665, 14750173, 15538571, 15583868, 15705602 and 58 more]; REL [PMID 9081680, 16046661]; RELA [PMID 9081680, 16046661, 18852136, 21857970, 24947867]; RUVBL2 [PMID 21798748, 24947867]; RXRA [PMID 11779144, 16046661]; S100A4 [PMID 21924240, 24947867]; SERPINA7 [PMID 20176623, 20804816]; SF3B3 [PMID 21798748, 24947867]; SHBG [PMID 24947867, 25349334]; SLCO1B1 [PMID 24285294, 31254566].
SLCO2B1 changes the state of SMAD2 [PMID 15580028, 24947867]; SMAD3 [PMID 15580028, 24947867]; SMAD4 [PMID 15580028, 24947867]; SNCA [PMID 20150427, 24947867]; SP1 [PMID 15661808, 18377872, 18419748, 20148354, 24947867]; SREBF2 [PMID 20728021, 24947867]; ST13 [PMID 18655187, 24947867]; STAT1 [PMID 16077199, 24947867]; STAT3 [PMID 22394507, 24947867]; SULT1E1 [PMID 20176623, 23959441]; TCF4 [PMID 15670774, 24947867]; TG [PMID 20176623, 28644858]; TGFB1 [PMID 7780149, 8157359, 24947867]; TGM2 [PMID 23117658, 24947867]; THRA [PMID 11806713, 19285480, 20176623, 23402801]; THRB [PMID 11806713, 19285480, 20176623, 23402801, 29409039]; TNF [PMID 16387846, 17588137, 18958421, 19135038, 19211157, 19285480 and 12 more]; TP53 [PMID 19424582, 24947867]; TRADD [PMID 16077199, 24947867]; TTR [PMID 16601080, 18161906, 19033396, 20176623, 20804816]; UBA1 [PMID 21798748, 24947867]; VEGFA [PMID 17973296, 19729006, 20153296, 23094058, 24947867]; VHL [PMID 17973296, 24947867]; XBP1 [PMID 19017364, 19285480, 19428936, 22115781, 24947867, 25295624 and 1 more].
SLCO2B1 has its expression controlled by BMP4 [PMID 34480604]; EGF [PMID 34480604]; FGF1 [PMID 34480604]; FGF2 [PMID 34480604]; HGF [PMID 34480604]; INHBA [PMID 34480604]; NR1I2 [PMID 34217791]; WNT3A [PMID 34480604].
SLCO2B1 is affected by 17beta-estradiol [PMID 20106945]; 2,2',4,4',5,6'-Hexabromodiphenyl ether [PMID 20176623]; 2,2',4,4'-Tetrabromodiphenyl ether [PMID 20176623]; 2,3,7,8-tetrachlorodibenzodioxine [PMID 16837569, 19770486, 20106945, 21215274, 25803276, 26159488 and 2 more]; Arsenic Trioxide [PMID 22214486, 27829220]; CGP 52608 [PMID 28238834]; CHIR 99021 [PMID 34480604]; Docetaxel [PMID 30863990]; Heliotrine [PMID 26100227]; L-ascorbic acid [PMID 34480604]; L-ascorbic acid 2-phosphate [PMID 34480604]; Meclizine [PMID 34217791]; Mefloquine [PMID 27504015]; O-methyleugenol [PMID 32234424]; Repaglinide [PMID 23121773]; Resveratrol [PMID 23557933]; Rosiglitazone [PMID 23121773, 25596134]; S-(1,2-dichlorovinyl)-L-cysteine [PMID 35811015]; Senkirkine [PMID 26100227]; Thiotepa [PMID 30863990]; Vanadium [PMID 19000753]; XAV939 [PMID 34480604]; adefovir pivoxil [PMID 25596134]; aflatoxin B1 [PMID 19770486, 20106945, 22100608, 27153756]; benzo[a]pyrene [PMID 19770486, 20106945, 22316170, 26238291, 27901495, 32234424].
SLCO2B1 is affected by bisphenol A [PMID 30903817]; bleomycin A2 [PMID 30863990]; bromosulfophthalein [PMID 25106415, 27450509, 31364238]; budesonide [PMID 21430235]; calcitriol [PMID 26485663]; capecitabine [PMID 30863990]; carbamazepine [PMID 17112801]; cidofovir anhydrous [PMID 25596134]; cobalt dichloride [PMID 22941251]; copper(II) sulfate [PMID 19549813]; cyclosporin A [PMID 19770486, 20106945, 21430235, 24907557, 24947867, 25562108 and 1 more]; daidzein [PMID 25319728]; dioxygen [PMID 25596134]; estrone 3-sulfate [PMID 24947867, 25319728]; ethanol [PMID 30319688, 34217791]; etoposide [PMID 30863990]; fenofibrate [PMID 25596134]; glimepiride [PMID 23121773]; glyburide [PMID 23121773]; hydrogen peroxide [PMID 20044591]; ibuprofen [PMID 25596134]; icariin [PMID 24265111]; irinotecan [PMID 30863990]; lipopolysaccharide [PMID 35811015]; metformin [PMID 25596134].
SLCO2B1 is affected by methotrexate [PMID 30863990]; nateglinide [PMID 23121773]; nitenpyram [PMID 31364238]; okadaic acid [PMID 31926150]; paracetamol [PMID 29067470]; perfluorononanoic acid [PMID 27710860, 32588087]; phenobarbital [PMID 16837569, 19159669, 35881160]; pioglitazone [PMID 23121773]; pravastatin [PMID 21430235]; pyrrolizidine alkaloid [PMID 26100227]; rifampicin [PMID 21430235, 27199754]; rutin [PMID 24285294]; sodium arsenite [PMID 24516582, 28589171, 29301061, 29361514]; sodium dichromate [PMID 17685462, 25993096]; tamoxifen [PMID 30863990]; teniposide [PMID 30863990]; triclosan [PMID 30510588]; urethane [PMID 28818685]; valproic acid [PMID 17963808, 25979313]; zidovudine [PMID 24292225]; zoledronic acid [PMID 24714768, 25596134].
SLCO2B1 is in a complex with RORA.